Proposed model of the major ABA signaling pathway
Molecular Basis of the Core Regulatory Network in ABA Responses: Sensing, Signaling and Transport. Taishi Umezawa, et al. Plant Cell Physiol. 2010 Nov;51(11):1821-1839. PMC2978318, F3

Proposed model of the major ABA signaling pathway. PYR/PYL/RCAR, PP2C and SnRK2 form a signaling complex referred to as the ‘ABA signalosome’. (A) Under normal conditions, PP2C negatively regulates SnRK2 by direct interactions and dephosphorylation of multiple residues of SnRK2. Once abiotic stresses or developmental cues up-regulate endogenous ABA, PYR/PYL/RCAR binds ABA and interacts with PP2C to inhibit protein phosphatase activity. In turn, SnRK2 is released from PP2C-dependent regulation and activated to phosphorylate downstream factors, such as the AREB/ABF bZIP-type transcription factor or membrane proteins involving ion channels. (B) In contrast, the abi1-1-type mutated protein lacks PYR/PYL/RCAR binding, resulting in the constitutive inactivation of SnRK2, even in the presence of ABA, and strong insensitivity to ABA in the abi1-1 mutant.
